Regulated entity: OGG1
Type: protein
Organism: Homo sapiens
Identifier: O15527
Protein name: N-glycosylase/DNA lyase

Curated causal relations that act on it:
CUX2 (Homeobox protein cut-like 2) up-regulates the activity of OGG1 by binding.
  Evidence (PMID 26221032; Mus musculus): CUX2 Interacts Directly with OGG1 and Stimulate Its Binding to DNA Containing 8-OxoG

NFYA (Nuclear transcription factor Y subunit alpha) increases the expression of OGG1 by transcriptional regulation (indirect).
  Evidence (PMID 14688259; Homo sapiens): these results demonstrate that MMS can up-regulate hOGG1 expression through the induction of the transcription factor, NF-YA, and increased transcription level of the hOGG1 gene correlates with an increase in enzyme activity providing functional protection from MMS.

TP53 (Cellular tumor antigen p53) increases the expression of OGG1 by transcriptional regulation.
  Evidence (PMID 16293709; Homo sapiens): Using gel-shift assays, we showed that p53 binds to its putative cis-elements within the hOGG1 promoter. In addition we demonstrated that supplementing p53 in HCT116p53-/- cells enhanced the transcription of hOGG1.

NEDD4L (E3 ubiquitin-protein ligase NEDD4-like) destabilizes OGG1 by ubiquitination.
  Evidence (PMID 33282879; Homo sapiens): We demonstrate that recombinant NEDD4L stimulates ubiquitylation of OGG1 in vitro, particularly on lysine 341, and that NEDD4L and OGG1 interact in U2OS cells.